MNXR193086: reaction in the MetaNetX namespace

Reaction: pisiferol + an oxidized flavin + H2O = ferruginol + a reduced flavin + O2
Not balanced or not checked.

The same reaction in each source database:
- MetaCyc RXN-21384: ferruginol + a reduced [NADPH-hemoprotein reductase] + dioxygen => pisiferol + an oxidized [NADPH-hemoprotein reductase] + H2O
